PACAP signalling
Organism: Homo sapiens
Source: CellChatDB v2

Ligand -> receptor pairs (+ joins subunits):
1. ADCYAP1 -> ADCYAP1R1 (secreted signaling; PMID 21350482)

Ligand-side genes: ADCYAP1 (Pituitary adenylate cyclase-activating polypeptide)
Receptor genes: ADCYAP1R1 (Pituitary adenylate cyclase-activating polypeptide type I receptor)